Type: protein
Organism: Homo sapiens

Curated causal relations that act on it:
1. TEAD (protein family: TEAD1, TEAD4, TEAD2, TEAD3) increases the expression of [this protein] by transcriptional regulation.
  Evidence (PMID 31296870; Homo sapiens, pancreatic cancer cell): In this model, treatment with LIF, but not IL-6, significantly elevated YAP/TAZ-TEAD transcriptional activity and sequentially increased expression of YAP1-targeted genes, [this protein] and ANKRD at mRNA, in human PDAC cells

Regulated entity: CNTF
Identifier: P26441
Protein name: Ciliary neurotrophic factor